SynGO synapse annotation of Ephb2
GO-CAM causal activity model. Organism: Mus musculus.
Rationale: Fig 1. Cultured rat neurons at DIV 7 that overexpress a kinase-dead mutant of flag-tagged EphB2 (fEphB2_KD) form significantly less spines compared with WT EphB2 (fEphB2) and EphB2 lacking its PDZ domain (fEphB2deltaPDZ). Fig. 3/4 fEphB2 expressed in heterologous cells co-cultured with neurons triggers in contacting axons clustering of presynaptic vesicles (SV2 staining) in synapses that are functional (FM4-64 uptake). Fig 5. Knockdown of EphB2 in cultured cortical neurons results in decreased presynaptic puncta, spine number, and mEPSCs. Fig 6. Synapse density as measured by immunohistochemistry in sections of cortex from early postnatal mice lacking EphB1, EphB2, and EphB3 is reduced. Fig 7. EphB2 expression in cultured cortical sections of EphB1, 2, 3 KO mice is sufficient to rescue decreased PSD95 puncta on protrusions.. Experimental description: Dissociated cortical neurons were prepared from embryonic day 17 (E17) to E18 rats. 11/10/2017 Pim - Species of EphB2 construct not stated in publication or referenced figures. Email sent for species information ( [e-mail address]; [e-mail address], dd. 11/10/2017). Author answered: "Dear Dr Nierop - Thank you for your email. I am not familiar with your project (though I should be!). As someone very interested in the synapse and its organization I would love to learn more about what you are doing. " - Mouse species is selected based on author feedback

Annotated activities:
1. activity of Ephb2 [PMID 17122040]
   part of: regulation of synapse assembly (occurs in glutamatergic synapse (part of neocortex)) [PMID 17122040]

Gene products: Ephb2